Phosphatidylinositol:ceramide inositolphosphotransferase (gene SLS1, UniProt Q38E53, HMDBP12085); also called Inositol-phosphorylceramide synthase, Sphingolipid synthase, IPC synthase

Organism: Trypanosoma brucei brucei TREU927
EC: 2.7.8.-
Specific function: Bidirectional lipid inositolphosphotransferase capable of converting phosphatidylinositol (PI) and ceramide to inositol-phosphorylceramide (IPC) and diacylglycerol (DAG) and vice versa. Direction is dependent on the relative concentrations of DAG and ceramide as phosphoinositol acceptors. Does not function strictly as a SM synthase. Essential for viability of the pathogenic bloodstream stage of this human protozoan parasite and, consequently, can be considered as potential drug target (By similarity).
Domains: PAP2_C (PF14360)

Pathways:
sphingolipid metabolism

Associated metabolites:
Diacylglycerol

Gene Ontology:
Biological process: ceramide biosynthetic process; sphingomyelin biosynthetic process
Cellular component: integral to Golgi membrane; membrane; integral to plasma membrane; integral to endoplasmic reticulum membrane
Molecular function: sphingomyelin synthase activity; ceramide cholinephosphotransferase activity; kinase activity

References:
PMID 16020726